Biotin biosynthesis in Vibrio cholerae serotype O1 (strain ATCC 39541 / Classical Ogawa 395 / O395)

Class: Cofactor biosynthesis

Sub-pathway: biotin from 7,8-diaminononanoate
Step 2 of 2: Biotin synthase, gene bioB (VC0395_A0630), UniProt A5F2H3, EC 2.8.1.6
  (4R,5S)-dethiobiotin + (sulfur carrier)-SH + 2 reduced [2Fe-2S]-[ferredoxin] + 2 S-adenosyl-L-methionine = (sulfur carrier)-H + biotin + 2 5'-deoxyadenosine + 2 L-methionine + 2 oxidized [2Fe-2S]-[ferredoxin] [RHEA:22060]
  Cofactors: [4Fe-4S] cluster, [2Fe-2S] cluster
  Function: Catalyzes the conversion of dethiobiotin (DTB) to biotin by the insertion of a sulfur atom into dethiobiotin via a radical-based mechanism.
  Evidence for the pathway: by sequence model
